Relations of Homo sapiens TRDMT1 in HumanCyc, through Pathway Commons
The pairs below are inferred automatically from reactions and complexes. Any citations are for those, not for the pair itself.

TRDMT1 catalyses a step that follows the step catalysed by MAT1A [PMID 9175157, 16424344]; MAT2A [PMID 9175157, 16424344]; MAT2B [PMID 9175157, 16424344].
TRDMT1 catalyses a step that precedes the step catalysed by AHCY [PMID 16424344, 18769049]; AHCYL1 [PMID 16424344]; AHCYL2 [PMID 16424344].
TRDMT1 controls consumption of S-adenosyl-L-methionine zwitterion [PMID 16424344, 18567810, 22591353].
TRDMT1 controls production of S-adenosyl-L-homocysteine zwitterion [PMID 16424344, 18567810, 22591353].